MNXR182652: Digalactosyldiacylglycerol synthase

Reaction: UDP + 1-16:0-2-18:2-digalactosyldiacylglycerol = UDP-alpha-D-galactose + 1-(9Z-octadecenoyl)-2-(7Z,10Z,13Z-hexadecatrienoyl)-3-beta-D-galactosyl-sn-glycerol
Not balanced or not checked.
Compounds:
- UDP (MNXM1102128; chebi:58223), C9H11N2O12P2, charge -3, SMILES O=C1C=CN([C@@H]2O[C@H](COP(=O)([O-])OP(=O)([O-])[O-])[C@@H](O)[C@H]2O)C(=O)N1
- 1-16:0-2-18:2-digalactosyldiacylglycerol (MNXM13868; metacycM:CPD-8163), C49H88O15, charge 0, SMILES CCCCC/C=C\C/C=C\CCCCCCCC(=O)O[C@H](COC(=O)CCCCCCCCCCCCCCC)CO[C@@H]1O[C@H](CO[C@@H]2O[C@H](CO)[C@H](O)[C@H](O)[C@H]2O)[C@H](O)[C@H](O)[C@H]1O
- UDP-alpha-D-galactose (MNXM1104754; chebi:66914), C15H22N2O17P2, charge -2, SMILES O=C1C=CN([C@@H]2O[C@H](COP(=O)([O-])OP(=O)([O-])O[C@H]3O[C@H](CO)[C@H](O)[C@H](O)[C@H]3O)[C@@H](O)[C@H]2O)C(=O)N1
- 1-(9Z-octadecenoyl)-2-(7Z,10Z,13Z-hexadecatrienoyl)-3-beta-D-galactosyl-sn-glycerol (MNXM9559; chebi:136794), C43H74O10, charge 0, SMILES CC/C=C\C/C=C\C/C=C\CCCCCC(=O)O[C@H](COC(=O)CCCCCCC/C=C\CCCCCCCC)CO[C@@H]1O[C@H](CO)[C@H](O)[C@H](O)[C@H]1O
EC numbers: 2.4.1.241 (digalactosyldiacylglycerol synthase)

The same reaction in each source database:
- ModelSEED rxn38962 (Digalactosyldiacylglycerol synthase; RXN-1225.c.chlamyexp.CPD-8079_CPD-8163): UDP-galactose + 4 H+ + 1-(9Z-octadecenoyl)-2-(7Z,10Z,13Z-hexadecatrienoyl)-3-O-beta-D-galactosyl-sn-glycerol = UDP + 1-16:0-2-18:2-digalactosyldiacylglycerol
